Organism: Homo sapiens

Regulation collected from pathway and interaction resources:
- CDC20 (Cell division cycle protein 20 homolog) activates [this complex] [SIGNOR; PMID 16896351, 23287467, 23979597]
- FZR1 (Fizzy-related protein homolog) activates [this complex] [SIGNOR; PMID 12023018, 16896351, 23287467]
- [this complex] complex inhibits [this complex] [SIGNOR; PMID 22086178]
- BUB1B+BUB3+CDC20+MAD2L1 complex inhibits [this complex] [SIGNOR; PMID 25092294]
- CDH1 (Cadherin-1) activates [this complex] [SIGNOR; PMID 18662541]
- PIWIL1 (Piwi-like protein 1) activates [this complex] [SIGNOR; PMID 32203416]
- UBE2S (Ubiquitin-conjugating enzyme E2 S) activates [this complex] [SIGNOR; PMID 19822757]

Intercellular roles and location: intracellular

Target: ANAPC1+ANAPC10+ANAPC11+ANAPC13+ANAPC2+ANAPC4+ANAPC5+ANAPC7+CDC16+CDC23+CDC26+CDC27
Identifier: complex of P30260_Q13042_Q8NHZ8_Q9BS18_Q9H1A4_Q9NYG5_Q9UJX2_Q9UJX3_Q9UJX4_Q9UJX5_Q9UJX6_Q9UM13